Automatic matches of the figure's words to Homo sapiens gene names (unchecked): LAP, SMAD3, SMAD2, SMAD4

Caption: Transforming growth factor-β signalling in aortic aneurysms and dissections. TGF-β ligands are produced as part of a large latent complex composed of mature TGF-β, a LAP, and an LTBP. TGF-β signals through both canonical and non-canonical pathways. In the canonical pathway, TGF-β binds to its type II receptor (TβRII), which recruits and phosphorylates the type I receptor (TβRI). Activated TβRI then phosphorylates receptor-regulated SMADs (R-SMADs), primarily SMAD2 and SMAD3. These SMADs translocate to the nucleus, where they bind to the promoters of target genes and regulate transcription. Canonical TGF-β signalling supports normal aortic development and maintains vascular homeostasis. Mutations in genes encoding TGF-β ligands, receptors, or SMAD proteins can cause thoracic aortic aneurysms and dissections. In non-canonical pathways, the activated TGF-β receptor complex initiates signalling cascades via mediators such as TGF-β-activated kinase 1 (TAK1), p38 mitogen-activated protein kinase (p38 MAPK), extracellular signal-regulated kinase (ERK), JUN N-terminal kinase (JNK), and nuclear factor-κB (NF-κB). These non-canonical pathways contribute to aortic wall degradation and the pathogenesis of AAD. LAP: latency-associated peptide; LTBP: latent TGF-β-binding protein; TGF-β: Transforming growth factor-β. Reproduced from Shen and LeMaire [23] with permission from Elsevier
Paper: Embryological Divergence and Molecular Mechanisms in Thoracic and Abdominal Aortic Aneurysms: Bridging Developmental Biology and Clinical Insights. Mathias Van Hemelrijck, et al. Biomolecules. 2025 Dec;15(12). PMC12731113, F2
Pathway figure: Transforming growth factorB signalling in aortic aneurysms and dissections
